Netrin signalling
Organism: Mus musculus
Source: CellChatDB v2

Ligand -> receptor pairs (+ joins subunits):
- Ntn1 -> Dcc (cell-cell contact; PMID 22685302)
- Ntn1 -> Dscam (cell-cell contact; PMID 18585357, 22685302)
- Ntn1 -> Unc5a (cell-cell contact; PMID 22685302)
- Ntn1 -> Unc5b (cell-cell contact; PMID 22685302)
- Ntn1 -> Unc5c (cell-cell contact; PMID 22685302)
- Ntn4 -> Ntrk2 (cell-cell contact; PMID 34531526)
- Ntn4 -> Unc5b (cell-cell contact; PMID 31914695)
- Ntn4 -> Unc5d (cell-cell contact)

Ligand-side genes: Ntn1 (Netrin-1); Ntn4 (Netrin-4)
Receptor genes: Dcc (Netrin receptor DCC); Dscam (Cell adhesion molecule DSCAM); Ntrk2 (BDNF/NT-3 growth factors receptor); Unc5a (Netrin receptor UNC5A); Unc5b (Netrin receptor UNC5B); Unc5c (Netrin receptor UNC5C); Unc5d (Netrin receptor UNC5D)